Reaction: a trans-delta20-39-hydroxy-40-methyl-C60:1-[acp] = a cis-delta21-39-hydroxy-40-methyl-C59:1-[acp]
Not balanced or not checked.

The same reaction in each source database:
- ModelSEED: a cis-delta21-39-hydroxy-40-methyl-C59:1-[acp] = a trans-delta20-39-hydroxy-40-methyl-C60:1-[acp]

Names: cis-delta21-39-hydroxy-40-methyl-C59:1-[acp] synthase; RXN1G-3660.c
EC numbers: 2.1.1.-
Source identifiers: ModelSEED rxn26637
MetaNetX MNXR177835
